SynGO synapse annotation of C1ql3
Organism: Mus musculus
Type: Gene Ontology causal activity model
Rationale: C1ql2 and C1ql3 Determine Postsynaptic KAR Localization at MF-CA3 Synapses (Fig. 3) via signaling through Nrx3 -> C1ql2/3 -> Kainate receptor (Fig. 5).. Experimental description: Endogenous C1ql2, C1ql3, and GluK2/3 immunoreactivities in WT hippocampus. Arrows indicate CA3 stratum lucidum. Insets show immunoreactivity in mice lacking a corresponding gene to confirm antibody specificity. (Legend Fig. 1A, p. 754)

Annotated activities:
1. activity of C1ql3 [cell-based assay, confocal microscopy, electron microscopy, immunodetection assay, knockout, over expression analysis: PMID 27133466]
   part of: neurotransmitter receptor localization to postsynaptic specialization membrane (occurs in hippocampal mossy fiber to CA3 synapse) [PMID 27133466]

Gene products: C1ql3